Organism: Escherichia coli K-12 MG1655
Source: RegulonDB 14.5
Location: 1426454-1428984, forward strand
Promoter sequences: the transcription start is the capital letter

Genes in order:
1. ynaA (b1368): Rac prophage; putative prophage tail length tape measure domain-containing protein YnaA
2. lomR (b4570): Rac prophage; protein LomR_1

Transcription units:
- ynaA, lomR. Weak evidence.

Operon: stfR-tfaR
